Possible Homo sapiens genes, matched automatically to the figure's text: ZNF564, RORC, ABCB10, RELN, SNX14, ZNF710, CLTA, GAB2, LGALSL, TCF4, ZNF117, RSPO1, AXL, PHLPP2, CEBPD, PDGFRB, ECT2, ACACB, CSNK2A1, TRAPPC2L, AEBP2, TBC1D1, TGFBR1, ZNF574, COL1A1, CEP57, FOXH1, PLEKHG7, TEKT4, GTF3C4, RFX4, SRCAP
Possible Mus musculus genes, matched automatically to the figure's text: Rorc, Ifna, Abcb10, Reln, Snx14, Clta, Gab2, Lgalsl, Tcf4, Rspo1, Axl, Phlpp2, Cebpd, Pdgfrb, Ect2, Acacb, Csnk2a1, Trappc2l, Aebp2, Tbc1d1, Tgfbr1, Col1a1, Cep57, Foxh1, Tekt4, Gtf3c4, Rfx4, Srcap

Caption: Protein interaction networks of CIAPIN1 and related proteins of scramble-treated CCA cells. CIAPIN1 interacted directly with nitric oxide synthase 1 (NOS1), and indirectly with mothers against decapentaplegic homolog 2 (SMAD2) and transforming growth factor beta receptor 1 (TGFβR1). Thicker lines represent strong associations. Thin lines represent weak associations.
Paper: Prediction of CIAPIN1 (Cytokine-Induced Apoptosis Inhibitor 1) Signaling Pathway and Its Role in Cholangiocarcinoma Metastasis. Son Dinh An Truong, et al. J Clin Med. 2022 Jul;11(13):3826. PMC9267148, F6
Pathway figure: Prediction of CIAPIN1 (Cytokine-Induced Apoptosis Inhibitor 1) Signaling Pathway and Its Role in Cholangiocarcinoma Metastasis
